Reaction: cycloartenol (MNXM1364405) = zymosterol (MNXM738369)
Not balanced or not checked.
Compounds:
- cycloartenol (MNXM1364405; chebi:17030), C30H50O, charge 0, SMILES CC(C)=CCC[C@@H](C)[C@H]1CC[C@@]2(C)[C@@H]3CC[C@H]4C(C)(C)[C@@H](O)CC[C@@]45C[C@@]35CC[C@]12C
- zymosterol (MNXM738369; chebi:18252), C27H44O, charge 0, SMILES CC(C)=CCC[C@@H](C)[C@H]1CC[C@H]2C3=C(CC[C@]12C)[C@@]1(C)CC[C@H](O)C[C@@H]1CC3

The same reaction in each source database:
- KEGG: Cycloartenol <=> Zymosterol
- ModelSEED: Cycloartenol = Zymosterol

Names: R03765

Source identifiers: KEGG R03765, ModelSEED rxn06477
MetaNetX MNXR108407
